Possible Homo sapiens genes, matched automatically to the figure's text: PRKAR2A, PRKACB, FGFR3, ADRB2, PRKACG, PRKAR1A, NFKB1, PRKAR1B, PRKACA, IL10, PRKAR2B, TNF

Caption: Splenic sympathetic nerve-mediated anti-inflammatory pathway after stroke. After the acute stage of stroke, “brain-spleen cross-talk” not only inhibits the splenic inflammatory response by activating the SNS (reducing the production of inflammatory factors, such as TNF-α) [] but also induces IL-10 production by lymphocytes in the spleen through activation of the NE-mediated PKA/cAMP pathway in other inflammatory-related disease models [, ]
Paper: The spleen may be an important target of stem cell therapy for stroke. Zhe Wang, et al. J Neuroinflammation. 2019;16:20. PMC6352449, F5
Pathway figure: Splenic sympathetic nerve-mediated anti-inflammatory pathway after stroke
